Pathway figure: G protein-coupled receptor (GPCR) signaling
Paper: Potential Utility of Biased GPCR Signaling for Treatment of Psychiatric Disorders. Hidetoshi Komatsu, et al. Int J Mol Sci. 2019 Jul;20(13):3207. PMC6651563, F1
Possible Homo sapiens genes, matched automatically to the figure's text: DISC1, RHO, GSK3B
Possible Mus musculus genes, matched automatically to the figure's text: Disc1, Gy, gs, Gs, ac, Rho, Gsk3b, Apk

Caption: Schematic illustration of G protein-coupled receptor (GPCR) signaling. (A) Canonical G protein-coupled receptor (GPCR) signaling occurs through heterotrimeric G proteins (Gα, Gβ, and Gγ). Upon GPCR activation, the Gα and Gβγ subunits dissociate and can induce each downstream signaling. Gα proteins can be subdivided into four types of families with different signaling components including adenylyl cyclase (AC) for Gs and Gi, phospholipase C (PLC) for Gq, Rho for G12. Gβ and Gγ subunits further diversify into distinct signaling responses such as PLC, phosphatidylinositol 3-kinase (PI3K), and protein kinase D (PKD) pathways. In a noncanonical GPCR pathway, arrestins (Arr) bind to the activated receptor that has been phosphorylated by G protein-coupled receptor kinases (GRKs). This leads to desensitization of G protein signaling by the receptor internalization and endocytosis. Meanwhile, this signaling can elicit additional intracellular responses including mitogen-activated protein kinase (MAPK) activation. (B) D2 dopamine receptor (D2R) activation stimulates a Gi/o protein that decreases intracellular cAMP in striatopallidal medium-sized spiny neurons (MSNs). This negatively regulates protein kinase A (PKA)/dopamine and cAMP-regulated phosphoprotein of 32 kDa (DARPP-32) signaling, eventually leading to transcriptional changes. D2R activation also facilitates its interaction with adenosine A2a receptor (A2A) and DISC1 (disrupted in schizophrenia 1) and induces β-arrestin2 (βarr2) signaling via heterodimeric D2R/A2A, which inhibit protein kinase B (AKT) activity. AKT phosphorylates glycogen synthase kinase 3 beta (GSK3β) to prohibit its activation. Mood stabilizer lithium negatively regulates GSK3β activation and interferes with interaction between βarr2 and AKT.
